Relations of Homo sapiens RFNG in Comparative Toxicogenomics Database, through Pathway Commons
Pathway Commons computed the links between genes from records about chemicals. Many just mean that two genes share a chemical or a treatment in the cited papers.

RFNG has its expression controlled by INS [PMID 28628672].
RFNG is affected by 3-isobutyl-1-methyl-7H-xanthine [PMID 28628672]; Arsenic [PMID 25304211]; N-methyl-4-phenylpyridinium [PMID 24810058]; Vitamin E [PMID 19244175]; acrolein [PMID 32845096]; bisphenol F [PMID 28628672]; butan-1-ol [PMID 29432896]; cisplatin [PMID 27392435]; crocidolite asbestos [PMID 29279043, 29523930]; cyclosporin A [PMID 25562108]; dexamethasone [PMID 28628672]; doxorubicin [PMID 29803840]; ethyl methanesulfonate [PMID 23649840]; indometacin [PMID 28628672]; ozone [PMID 32845096, 35430440]; picoxystrobin [PMID 33512557]; quercetin [PMID 21632981]; silicon dioxide [PMID 34973136]; sunitinib [PMID 31533062]; tebufenpyrad [PMID 33512557]; thapsigargin [PMID 22378314]; tunicamycin [PMID 22378314]; valproic acid [PMID 29154799].